CMTM2 (CKLF-like MARVEL transmembrane domain containing 2)
Signalling relations curated in SPIKE. Organism: Homo sapiens.

Interacts with: UBE2A (Y2H) [PMID 19549727]